Automatic matches of the figure's words to Homo sapiens gene names (unchecked): COX5A

Caption: Key nodal timeline of mitochondrial dysfunction and liver cancer. The picture describes the timeline of mitochondrial dysfunction and liver cancer over the years, which is divided into four parts (basic research, drug development, clinical stage, and future) in the lower right corner. Darker colors indicate more published literature. The period between 1966 and 2004 is termed the basic research stage. Targeting mitochondrial dysfunction was first shown to improve liver cancer in 1966. The application of electron microscopy enabled researchers to observe the ultrastructure of liver tumors in 1967. Mechanisms, such as mitochondrial DNA and oxidative phosphorylation, were studied in 1969. Energy metabolism of mitochondria was investigated in 1976. Gene therapy related to mitochondria was researched in 1977. New mitochondrial inhibitors were developed in 1979. Studies focused on mitochondrial protein synthesis and biosynthesis were conducted from 1981 to 1989. Mitochondrial DNA mutations were explored in 1990. Sorafenib, a first-line drug for liver cancer, was developed in 2004. The period between 2010 and 2016 is known as the mechanism exploration stage for anti-liver cancer drugs. Small-molecule compound drugs were developed in 2010. Mitophagy was studied in 2012. The tumor microenvironment was observed in 2016. The period from 2019 to 2024 is referred to as the clinical translation stage. Research first revealed the relationship between mitochondrial dysfunction and liver cancer metastasis in 2019. A new mechanism by which mitochondrial circular RNAs regulate liver immunometabolic inflammation was identified in 2020. Mitochondrial targeting peptides and the relationship between Met tyrosine kinase and mitochondrial fission were studied in 2021. Mitochondrial fission was investigated in 2022. The research mainly focused on the mechanisms of mitochondrial-related pathways and genes in liver cancer in 2023. Mitochondrial electron transport chains and biosynthesis were studied in 2024
Paper: Targeting mitochondrial dysfunction to intervene in liver cancer. Maomao Li, et al. Cancer Biol Med. 2025 Oct 15;22(10). PMC12533757, F2
Pathway figure: Key nodal timeline of mitochondrial dysfunction and liver cancer
